MNXR197451: 3-methylurate synthase

Reaction: 3-Methyluric acid = 3-methylxanthine
Not balanced or not checked.
Compounds:
- 3-Methyluric acid (MNXM1369253; chebi:165839), C6H6N4O3, charge 0, SMILES CN1C(=O)NC(=O)C2=C1NC(=O)N2
- 3-methylxanthine (MNXM1890; chebi:62208), C6H6N4O2, charge 0, SMILES CN1C(=O)NC(=O)C2=C1N=CN2

The same reaction in each source database:
- MetaCyc RXN-13114 (3-methylurate synthase): 3-methylxanthine => 3-methylurate
